# The Diamide-mdiated Chloride Transporter (D-CT) Family (TC 2.B.108)

Transporter Classification Database family. Class 2: Electrochemical Potential-driven Transporters; subclass 2.B: Nonribosomally synthesized porters.

The Diamide Chloride Transporter (D-CT) Family

A pH-dependent conformational change in diamide (40) reported by Roberto Quesada and co-workers affects Cl transport (Santacroce et al. 2007). An increase in pH from 6.4 to 9.1 leads to decreased Cl transport. Diamide (40) adopts a synsyn conformation at lower pH due to intramolecular H-bonding between the phenolic-OH and the amide C[double bond, length as m-dash]O. The locked conformation enables the availability of both amide NH groups for H-bonding with the chloride ion. Deprotonation of the phenolic OH at high pH changes the conformation to synanti, reducing the availability of one amide NH for chloride binding.

Diamide 40 chloride transporter.